EC 1.14.13.230: butane monooxygenase (soluble)

Class: Oxidoreductases (EC 1.-.-.-) > Acting on paired donors, with incorporation or reduction of molecular oxygen. The oxygen incorporated need not be derived from O2 (EC 1.14.-.-) > With NADH or NADPH as one donor, and incorporation of one atom of oxygen (EC 1.14.13.-)
Reaction catalysed:
- butane + NADH + O2 + H(+) = butan-1-ol + NAD(+) + H2O
Rhea reactions: butane + NADH + O2 + H(+) = butan-1-ol + NAD(+) + H2O (RHEA:50000)
Comments:
- The enzyme, characterized from the bacterium Thauera butanivorans, is similar to EC 1.14.13.25, but has a very low activity with methane.
- The enzyme can also act on other C3-C6 linear and branched aliphatic alkanes with lower activity.
